Source: MetaCyc pathway diagram

Processes:
1. O2 + 2 H+ + 2 a reduced ferredoxin [iron-sulfur] cluster + toluene => 2 an oxidized ferredoxin [iron-sulfur] cluster + benzyl alcohol + H2O
   catalysed by: NtnM; XylM [membrane]
2. NAD+ + benzyl alcohol => benzaldehyde + H+ + NADH
   catalysed by: XylB (needs or is activated by Zn2+) (inhibited by NADH, N-ethylmaleimide)
3. benzaldehyde + NAD+ + H2O => 2 H+ + benzoate + NADH
   catalysed by: XylC; NtnC; benzaldehyde dehydrogenase (inhibited by benzaldehyde [mitochondrion]); 4-hydroxybenzaldehyde dehydrogenase; benzaldehyde dehydrogenase / benzaldehyde oxidase (inhibited by Cu2+)

This is the pathway toluene degradation to benzoate

Identifier: TOLUENE-DEG-CATECHOL-PWY
